MNXR165105: reaction in the MetaNetX namespace

Reaction: isovaleronitrile + a reduced flavin + O2 = an oxidized flavin + 3-hydroxy-3-methylbutanenitrile + H2O
Not balanced or not checked.
Compounds:
- isovaleronitrile (MNXM168035; chebi:180667), C5H9N, charge 0, SMILES CC(C)CC#N
- a reduced flavin (MNXM728238; chebi:62787), C12H11N4O2*, charge 0, SMILES [*]N1C2=CC(C)=C(C)C=C2NC2=C1NC(=O)NC2=O
- O2 (MNXM735438; chebi:15379), O2, charge 0, SMILES O=O
- an oxidized flavin (MNXM729100; chebi:60531), C12H8N4O2*, charge -1, SMILES [*]N1C2=CC(C)=C(C)C=C2N=C2C(=O)[N-]C(=O)N=C21
- 3-hydroxy-3-methylbutanenitrile (MNXM819518; metacycM:CPD-22478), C5H9NO, charge 0, SMILES CC(C)(O)CC#N
- H2O (WATER; mnx:WATER), H2O, charge 0, SMILES [H]O[H]

The same reaction in each source database:
- MetaCyc RXN-20858: isovaleronitrile + a reduced [NADPH-hemoprotein reductase] + dioxygen => 3-hydroxy-3-methylbutanenitrile + an oxidized [NADPH-hemoprotein reductase] + H2O
